Relations of Homo sapiens ARHGAP21 in Comparative Toxicogenomics Database, through Pathway Commons
Gene-to-gene relations here were derived automatically, often by joining two papers through a shared chemical. They need not mean that one gene acts on the other.

ARHGAP21 has its expression controlled by PPARA [PMID 19710929].
ARHGAP21 has its state changed by AQP7 [PMID 11972053, 32406909]; AQP9 [PMID 11972053, 19341753, 32406909]; AS3MT [PMID 28537708, 32406909]; CTSL [PMID 23968587, 32406909]; CXCL8 [PMID 25435355, 28238931]; GSTO1 [PMID 16930657, 32406909]; HSPA1A [PMID 25435355, 31730894]; PNP [PMID 12928150, 19248796, 32406909]; SLCO1B1 [PMID 16479312, 32406909].
ARHGAP21 is affected by (-)-epigallocatechin 3-gallate [PMID 22079256]; Arsenic [PMID 25304211]; Arsenic Trioxide [PMID 20458559]; CGP 52608 [PMID 28238834]; FR900359 [PMID 37730182]; Lactic Acid [PMID 30851411]; acrolein [PMID 32845096]; aristolochic acid A [PMID 33212167]; arsenite(3-) [PMID 32406909]; benzo[a]pyrene [PMID 25435355]; benzo[a]pyrene diol epoxide I [PMID 19150397]; bis(2-chloroethyl) sulfide [PMID 19845377]; bisphenol A [PMID 22574217, 31601247]; butanal [PMID 26079696]; caffeine [PMID 35688186]; chloropicrin [PMID 26352163]; copper(II) sulfate [PMID 19549813]; coumarin [PMID 35688186]; cyclosporin A [PMID 20106945, 25562108]; dimethylarsinic acid [PMID 17720352]; formaldehyde [PMID 20655997]; methylarsonous acid [PMID 24625837]; methylmercury chloride [PMID 28001369]; ozone [PMID 32845096]; pirinixic acid [PMID 19710929].
ARHGAP21 is affected by potassium chromate [PMID 22079256]; quercetin [PMID 35688186]; sunitinib [PMID 31533062]; temozolomide [PMID 31758290]; urethane [PMID 28818685].
ARHGAP21 is in a complex with G3BP1; RORA.